Reaction: Core oligosaccharide lipid A with abundances [side 1] = Periplasmic lipid A binding protein [side 1] + Core oligosaccharide lipid A [side 2]
Not balanced or not checked. Transport between compartments.

The same reaction in each source database:
- BiGG: Core oligosaccharide lipid A [extracellular] + Periplasmic lipid A binding protein [periplasm] = Core oligosaccharide lipid A with abundances [periplasm]

Names: core oligosaccharide lipid A transport via vector periplasm to extracellular

Source identifiers: BiGG COLIPAt2ex
MetaNetX MNXR155327
